Model for cAMP and Ca2+ mediated signaling pathways that regulate microneme secretion

Organism: Plasmodium falciparum 3D7
Source: Malaria Parasite Metabolic Pathways (MPMP)

Category: Physiology > Other functional processes

Roles in the map and the genes that fill them:
- Adenylyl cyclase, Acb (EC 4.6.1.1): PF3D7_0802600
- CDPK1 (EC 2.7.11.1): PF3D7_0217500 (Calcium-dependent protein kinases; CDPK1)
- EPAC: PF3D7_1417400 (rap guanine nucleotide exchange factor)
- KD: PF3D7_1451700 (calcineurin subunit B)
- PKA (EC 2.7.11.11): PF3D7_0934800 (cAMP-dependent protein kinase catalytic subunit)
- PLC (EC 3.1.4.11): PF3D7_1013500 (phosphoinositide-specific phospholipase C)
- Rap1: PF3D7_1410400 (rhoptry-associated protein 1)
